Organism: Rattus norvegicus
Assembly: Heteropentamer

Components:
1. Gabrg2 (Gamma-aminobutyric acid receptor subunit gamma-2, UniProt P18508), 1 copy
2. Gabra5 (Gamma-aminobutyric acid receptor subunit alpha-5, UniProt P19969), 2 copies
3. Gabrb3 (Gamma-aminobutyric acid receptor subunit beta-3, UniProt P63079), 2 copies

Ligands: Gamma-aminobutyric acid (CHEBI:16865)
Rhea reactions: RHEA:29823
ChEMBL targets: CHEMBL2111374
Evidence: biological system reconstruction evidence based on orthology evidence used in manual assertion (ECO:0005544)
References: PMID 34417930, PMID 18790874

Complex: GABA-A receptor, alpha5-beta3-gamma2
Complex Portal accession: CPX-411
Also called: GABA-A receptor alpha5-beta3-gamma2; Gamma-aminobutyric acid (GABA-A) receptor; GABRA5-GABRB3-GABRG2 receptor; GABA-A (a5-b3-g2) receptor

Ligand-gated chloride channel which acts as the main driver of fast inhibitory neurotransmission in the nervous system. GABA (CHEBI:16865), the major inhibitory neurotransmitter in the vertebrate brain, mediates neuronal inhibition by binding to the GABA/benzodiazepine receptor and opening a chloride ion-selective pore. GABA-A receptors assemble in specific combinations of receptor subunits from a pool of nineteen in a cell-type specific manner, giving rise to receptors with distinct distributions and functions in both physiological and disease states. Their many allosteric sites, which bind compounds with anticonvulsant, anti-anxiety, analgesic, sedative and anaesthetic properties make GABA-A receptors attractive drug targets.

Properties: Receptor components comprise an extracellular domain (ECD) rich in beta-sheets, a transmembrane domain (TMD) consisting of four alpha helices, and two intracellular, unstructured loops; a short M1-2 and a longer M3-4 loop, connecting the alpha-helices. The ECDs harbor the sites for the natural agonist GABA and drugs, such as benzodiazepines, while the TMD hosts the binding site for allosteric modulators such as endogenous neurosteroids.

Gene Ontology: gamma-aminobutyric acid signaling pathway (GO:0007214); GABA-A receptor complex (GO:1902711); GABA-A receptor activity (GO:0004890); benzodiazepine receptor activity (GO:0008503); chloride channel activity (GO:0005254)